IL20: pathway-derived functional interactions
Reactome functional interaction network. Organism: Homo sapiens.

IL20 is acted on by [expression control, same complex, shared input] STAT3.
IL20 is functionally linked, without direction, to [same complex, shared input] IL20RA, IL20RB, IL22RA1, JAK1.